# tripartite motif-containing protein 16
KEGG ortholog K12006
Symbol: TRIM16
EC: 2.3.2.27

Functional classification
* KEGG Orthology (KO) > Brite Hierarchies > Protein families: genetic information processing > Ubiquitin system
* Enzymes > 2. Transferases > 2.3  Acyltransferases > 2.3.2  Aminoacyltransferases > 2.3.2.27  RING-type E3 ubiquitin transferase
* Ubiquitin system > Ubiquitin ligases (E3) > Single Ring-finger type E3 > TRIM/RBCC proteins

Genes in model organisms
* Homo sapiens (human): TRIM16
* Mus musculus (house mouse): Trim16
* Rattus norvegicus (rat): Trim16
* Danio rerio (zebrafish): trim16

References
* Bell JL et al. TRIM16 acts as an E3 ubiquitin ligase and can heterodimerize with other TRIM family members. PLoS One 7:e37470 (2012) doi:10.1371/journal.pone.0037470
